MNXR187182: acyl-CoA oxidase

Reaction: 4-hydroxybutanoyl-CoA + O2 = 4-hydroxycrotonyl-CoA + H2O2
Mass and charge balanced.
Compounds:
- 4-hydroxybutanoyl-CoA (MNXM2334; chebi:58574), C25H38N7O18P3S, charge -4, SMILES CC(C)(COP(=O)([O-])OP(=O)([O-])OC[C@H]1O[C@@H](N2C=NC3=C2N=CN=C3N)[C@H](O)[C@@H]1OP(=O)([O-])[O-])[C@@H](O)C(=O)NCCC(=O)NCCSC(=O)CCCO
- O2 (MNXM735438; chebi:15379), O2, charge 0, SMILES O=O
- 4-hydroxycrotonyl-CoA (MNXM65411; metacycM:OH-CROTONYL-COA), C25H36N7O18P3S, charge -4, SMILES CC(C)(COP(=O)([O-])OP(=O)([O-])OC[C@H]1O[C@@H](N2C=NC3=C2N=CN=C3N)[C@H](O)[C@@H]1OP(=O)([O-])[O-])[C@@H](O)C(=O)NCCC(=O)NCCSC(=O)/C=C/CO
- H2O2 (MNXM732620; chebi:16240), H2O2, charge 0, SMILES [H]OO[H]
EC numbers: 1.3.3.6 (acyl-CoA oxidase)

The same reaction in each source database:
- MetaCyc RXN-18383: 4-hydroxybutanoyl-CoA + dioxygen => 4-hydroxycrotonyl-CoA + hydrogen peroxide
- ModelSEED rxn46964: O2 + 4-Hydroxybutyryl-CoA = H2O2 + OH-crotonyl-CoA
